Reaction: prostaglandin E2 (MNXM661) = prostaglandin A2 (MNXM7702) + H2O (WATER)
Mass and charge balanced.

The same reaction in each source database:
- BiGG: Prostaglandin E2 = H2O H2O + Prostaglandin A2
- BiGG: H2O H2O + Prostaglandin A2 = Prostaglandin E2
- KEGG: Prostaglandin E2 <=> Prostaglandin A2 + H2O
- MetaCyc: prostaglandin E2 => prostaglandin A2 + H2O
- Rhea: prostaglandin E2 = prostaglandin A2 + H2O
- ModelSEED: Dinoprostone = H2O + PGA2

Names: HMR 1321; RE2078; R02583

Source identifiers: BiGG HMR_1321, BiGG RE2078M, KEGG R02583, MetaCyc RXN-22183, Rhea 50536, ModelSEED rxn01882
MetaNetX MNXR103605
